Hemoglobin (cpd11940) in ModelSEED biochemistry

KEGG C01708

Consumed in:
- O2 + Hemoglobin <=> Oxyhemoglobin (rxn06454)
- 3 O2 + FADH2 + Hemoglobin <=> 3 H2O + FAD + CO + Biliverdin + Fe+3 + Globin (rxn06455, EC 1.14.99.3)
- Hemoglobin <=> Heme + Globin (rxn06456)